# Ragulator complex
Organism: Homo sapiens
Complex Portal accession: CPX-4741
Also called: lysosomal mTORC1 scaffold complex; LAMTOR complex; late endosomal and lysosomal adaptor and MAPK and mTOR activator complex
Assembly: Heteropentamer

Involved in amino acid sensing and activation of mTORC1(CPX-503) promoting cell growth in response to growth factors, energy levels, and amino acids. Activated by amino acids through a mechanism involving the lysosomal V-ATPases and the membrane sensor SLC38A9 (Q8NBW4) which couples amino acid transport to activation of complex, Ragulator functions as a guanine nucleotide exchange factor activating the small Rag GTPases. Activated Ragulator and Rag GTPases function as a scaffold recruiting mTORC1 to lysosomes where it is in turn activated. LAMTOR1 is directly responsible for anchoring the Ragulator complex to membranes. Also required for late endosomes/lysosomes biogenesis, it may regulate both the recycling of receptors through endosomes and the MAPK signaling pathway through recruitment of some of its components to late endosomes.

Properties: Formed by tightly packed LAMTOR2/3 and LAMTOR4/5 heterodimers wrapped and held together by LAMTOR1, which anchors the complex to the lysosomal membrane by its N-terminal myristoyl and palmitoyl groups. The LAMTOR2/3 heterodimer associates with and serves as a guanine nucleotide exchange factor for Rag GTPases, whose GTP- bound forms recruit mTORC1 (CPX-503) to the complex.

Gene Ontology: guanyl-nucleotide exchange factor activity (GO:0005085); Ragulator complex (GO:0071986); cellular response to amino acid stimulus (GO:0071230); molecular adaptor activity (GO:0060090); lysosomal membrane (GO:0005765); late endosome membrane (GO:0031902); TORC1 signaling (GO:0038202)

Components:
LAMTOR5 (Ragulator complex protein LAMTOR5, UniProt O43504), 1 copy
LAMTOR4 (Ragulator complex protein LAMTOR4, UniProt Q0VGL1), 1 copy
LAMTOR1 (Ragulator complex protein LAMTOR1, UniProt Q6IAA8), 1 copy
LAMTOR3 (Ragulator complex protein LAMTOR3, UniProt Q9UHA4), 1 copy
LAMTOR2 (Ragulator complex protein LAMTOR2, UniProt Q9Y2Q5), 1 copy

Reactome: R-HSA-5653921
PDB structures: 5YK3, 5Y38, 5VOK, 5X6U, 5Y39, 5Y3A, 6B9X
Evidence: physical interaction evidence used in manual assertion (ECO:0000353); wwpdb:6EHP
References: PMID 29138253, PMID 25567906, PMID 29107538, PMID 29285400